PdxW2 regulon
Pseudomonas aeruginosa PAO1, RegPrecise 3

Biological process: Pyridoxine biosynthesis
Effector: Pyridoxal-5-phosphate
Regulator family: GntR/MocR
Regulator locus tag: PA5431
Regulog: PdxW2 - Pseudomonadaceae
Regulator type: Transcription factor
Size: 2 genes in 1 operons
Method: comparative genomics reconstruction; positions are relative to the first gene's start codon

Regulated operons:
Operon COG456 (RimI), PF00583-COG1670 (RimL), PF00583
  Site: ATTGGACCT-(15)-AATGGATCT-(5)-CGGACCATT at -94 (score 14)
  COG456 (RimI), PF00583 (PA5432): GCN5-related N-acetyltransferase (GNAT) domain
  COG1670 (RimL), PF00583 (PA5433): GCN5-related N-acetyltransferase (GNAT) domain
